MNXR112329: R08835

Reaction: miraxanthin V + 3 H(+) + H2O = dopamine + betalamic acid
Mass and charge balanced.

The same reaction in each source database:
- KEGG R08835: Dopamine + Betalamic acid <=> Miraxanthin-V + H2O
- MetaCyc RXN-8486: dopamine + betalamate => H+ + miraxanthin V + H2O
- ModelSEED rxn15814 (R08835): Dopamine + Betalamic acid = H2O + Miraxanthin-V
